Candidate Homo sapiens genes, from OCR of the figure and alias matching: GSS, NAT1, NAT2, MPO

Caption: Pathways of SMX metabolism, bio-activation and detoxification, and pathway of GSH biosynthesis. NAT1/2, N-acetyltransferase 1 and 2; 2C9, cytochrome p450 2C9; MPO, myeloperoxidase; PTGS, prostaglandin-endoperoxide synthase; FMO, flavin containing monooxygenase; Cyb5R, NADH-cytochrome b5/cytochrome b5 reductase complex; GSH, glutathione; GCL, glutamate-cystein ligase, including catalytic and regulatory subunits GCLC and GCLM; GSS, glutathione synthetase.
Paper: Polymorphism in glutamate cysteine ligase catalytic subunit (GCLC) is associated with sulfamethoxazole-induced hypersensitivity in HIV/AIDS patients. Danxin Wang, et al. BMC Med Genomics. 2012;5:32-32. PMC3418550, F1
Pathway figure: Pathways of SMX metabolism, bio-activation and detoxification, and pathway of GSH biosynthesis
